Relations of Homo sapiens LHFPL4 in Comparative Toxicogenomics Database, through Pathway Commons
Gene-to-gene relations here were derived automatically, often by joining two papers through a shared chemical. They need not mean that one gene acts on the other.

LHFPL4 has its expression controlled by NOG [PMID 27188386].
LHFPL4 is affected by Arsenic [PMID 25304211]; Resveratrol [PMID 23557933]; aflatoxin B1 [PMID 30157460]; aristolochic acid A [PMID 33212167]; atrazine [PMID 22378314]; benzo[a]pyrene [PMID 27901495, 30157460]; bis(2-ethylhexyl) phthalate [PMID 31163220]; cadmium atom [PMID 35301059]; dorsomorphin [PMID 27188386]; mercury dibromide [PMID 26272509, 27188386]; phenylmercury acetate [PMID 26272509, 27188386]; valproic acid [PMID 25979313, 28001369, 29154799].